Pathway figure: Extrinsic pathway involves transmembrane receptor mediated interactions
Paper: Apoptosis and genes involved in oral cancer - a comprehensive review. Ruby Dwivedi, et al. Oncol Rev. 2020 Jul 6;14(2):472. PMC7365992, F3
Candidate Homo sapiens genes, from OCR of the figure and alias matching: FAS, FADD, TRA

Caption: Extrinsic pathway involves transmembrane receptor mediated interactions. It involves mainly Caspases. [ - TNFSF10 gene (3q26.31) codes for ligand TRAIL (TNFrelated apoptosis-inducing ligand). TRAIL leads to cellular death when it binds with death receptors DR4 (TRAIL-RI) and DR5 (TRAIL-RII) in normal cells. TRAIL also has capability to bind to decoy receptors DcR1 and DcR2 leading to transcription of antiapoptotic genes that antagonizes the death-signaling pathway. This is an observed mechanism in many cancer cells where it promotes inflammation. Owing to their anticipated role TRAIL and TRAIL receptors have been extensively evaluated for their expression in oral cancers and precancers. When compared to normal epithelium, the expression progressively diminished in oral precancers and cancers. An elevated expression of DR4, DR5 and DcR1 and a diminished DcR2 expression have been reported in oral cancer., Nagar et al. reported primary cancer cells to be more susceptible than metastatic secondary cells in TRAIL induced apoptosis but through Lysosomal Protease Cathepsin B. Many substances like suberoylanilide hydroxamic acid and esculetin have been observed to synergistically activate TRAIL thus promoting apoptosis demonstrated in oral cancers, cancer cell lines and animal models.,
